Type: protein
Organism: Homo sapiens

Targets:
[this protein] up-regulates IL4. PMID 22225874
[this protein] up-regulates Inflammation (phenotype) (indirect). PMID 32995789
[this protein] up-regulates MYOD1. PMID 20219869
[this protein] up-regulates Metastasis (phenotype) (indirect). PMID 18319253
[this protein] down-regulates GSK3B (indirect). PMID 16293724
[this protein] up-regulates the quantity of prostaglandin E2 (small molecule) by binding. PMID 33275396
[this protein] up-regulates Prostacycline (small molecule) by chemical modification. PMID 11751058
[this protein] up-regulates prostaglandin D2 (small molecule) by chemical modification. PMID 11751058
[this protein] up-regulates the quantity of prostaglandin E2(1-) (small molecule) by chemical modification. PMID 16540375
[this protein] up-regulates prostaglandin F2alpha (small molecule) by chemical modification. PMID 20219869, PMID 11751058
[this protein] up-regulates the quantity of prostaglandin G2(1-) (small molecule) by chemical modification. PMID 7592599
[this protein] up-regulates the quantity of prostaglandin H2(1-) (small molecule) by chemical modification. PMID 7592599
[this protein] down-regulates the quantity of episterol ester (small molecule) by chemical modification. PMID 19126760

Regulator: PTGS2
Identifier: P35354
Protein name: Prostaglandin G/H synthase 2